Reaction: benzoyl-CoA + benzyl alcohol = benzyl benzoate + CoA
Mass and charge balanced.
Compounds:
- benzoyl-CoA (MNXM1363941; chebi:57369), C28H36N7O17P3S, charge -4, SMILES CC(C)(COP(=O)([O-])OP(=O)([O-])OC[C@H]1O[C@@H](N2C=NC3=C2N=CN=C3N)[C@H](O)[C@@H]1OP(=O)([O-])[O-])[C@@H](O)C(=O)NCCC(=O)NCCSC(=O)C1=CC=CC=C1
- benzyl alcohol (MNXM562; chebi:17987), C7H8O, charge 0, SMILES OCC1=CC=CC=C1
- benzyl benzoate (MNXM3922; chebi:41237), C14H12O2, charge 0, SMILES O=C(OCC1=CC=CC=C1)C1=CC=CC=C1
- CoA (MNXM727276; chebi:57287), C21H32N7O16P3S, charge -4, SMILES CC(C)(COP(=O)([O-])OP(=O)([O-])OC[C@H]1O[C@@H](N2C=NC3=C2N=CN=C3N)[C@H](O)[C@@H]1OP(=O)([O-])[O-])[C@@H](O)C(=O)NCCC(=O)NCCS

The same reaction in each source database:
- KEGG: Benzoyl-CoA + Benzyl alcohol <=> Benzyl benzoate + CoA
- MetaCyc: benzoyl-CoA + benzyl alcohol => benzyl benzoate + coenzyme A
- Rhea: benzyl alcohol + benzoyl-CoA = benzyl benzoate + CoA
- SABIO-RK: Benzoyl-CoA + Benzyl alcohol = Coenzyme A + Benzyl benzoate
- ModelSEED: Benzoyl-CoA + Phenylcarbinol = CoA + Benzyl benzoate

Names: benzoyl-CoA:benzyl alcohol O-benzoyltransferase; R09528; benzoyl-CoA:benzyl alcohol benzoyltransferase; benzoyl-CoA:benzyl alcohol/phenylethanol benzoyltransferase; benzoyl-coenzyme A:benzyl alcohol benzoyltransferase; benzoyl-coenzyme A:phenylethanol benzoyltransferase; benzyl alcohol O-benzoyltransferase
EC numbers: 2.3.1.196 (benzyl alcohol O-benzoyltransferase)
Source identifiers: KEGG R09528, MetaCyc RXN-6724, Rhea 30411, SABIO-RK 14186, ModelSEED rxn16369
MetaNetX MNXR112947
